Limonene-1-2-epoxides (cpd27406) in ModelSEED biochemistry

formula C10H16O, charge 0, mass 152.0; SMILES C=C(C)C1CCC2(C)OC2C1; InChIKey CCEFMUBVSUDRLG-UHFFFAOYSA-N

Synonyms: 1,2-epoxy-p-menth-8-ene; 1,2-epoxylimonene; 1-methyl-4-(prop-1-en-2-yl)-7-oxabicyclo[4.1.0]heptane; 4-isopropenyl-1-methyl-7-oxabicyclo[4.1.0]heptane; a 1,2-epoxymenth-8-ene; a limonene-1,2-epoxide; limonene 1,2-epoxide; limonene 1,2-oxide

MetaCyc Limonene-1-2-epoxides; ChEBI 16431

Formed in:
- NADPH + O2 + H+ + Limonenes => H2O + NADP + Limonene-1-2-epoxides (rxn25550, EC 1.14.13.-, 1.14.13.107)
- NADPH + O2 + H+ + Limonene => H2O + NADP + Limonene-1-2-epoxides (rxn49741)
- NADH + O2 + H+ + Limonene => H2O + NAD + Limonene-1-2-epoxides (rxn49742)
- NADH + O2 + H+ + (+)-Limonene => H2O + NAD + Limonene-1-2-epoxides (rxn49743)
- NADPH + O2 + H+ + (+)-Limonene => H2O + NADP + Limonene-1-2-epoxides (rxn49744)
Consumed in:
- H2O + Limonene-1-2-epoxides <=> Limonene-1-2-diols (rxn25554, EC 3.3.2.8)
- H2O + Limonene-1-2-epoxides <=> Menth-8-ene-1,2-diol (rxn48640)